CNOT4 (CCR4-NOT transcription complex, subunit 4)
Signalling relations curated in SPIKE. Organism: Homo sapiens.

- Upstream: ATM regulates (effect not stated) CNOT4 by phosphorylation [Matsuoka 2007, PMID 17525332]
- Interacts with: UBE2D4 (Y2H) [PMID 19690564]; UBE2D2 (Y2H) [PMID 19690564]; UBE2D3 (Y2H) [PMID 19690564]; UBE2E3 (Y2H) [PMID 19690564]; ZMYND10 (Y2H) [PMID 19690564]